MNXR134567: R05493

Reaction: 2 H(+) + 2 4-chlorophenol + 2 glyoxylate = 2 (4-chlorophenoxy)acetic acid + O2
Mass and charge balanced.
EC numbers: 1.14.11.-

The same reaction in each source database:
- ModelSEED rxn03786 (R05493): O2 + 2 4-CPA = 2 Glyoxalate + 2 p-Chlorophenol
